Organism: Homo sapiens
Modification: phosphorylation

Substrates and sites (the sources may list a subunit or partner of the modifying enzyme):
CGAS: Tyr215 [PhosphoSite, SIGNOR, Sparser; PMID 32516941, 33105828, 30356214]
FCGR2A: Tyr280 [HPRD, KEA, PhosphoNetworks; PMID 8756631]; Tyr281 [HPRD, KEA, PhosphoSite, phosphoELM; PMID 8756631]; Tyr287 [HPRD, KEA, PhosphoNetworks; PMID 8756631]; Tyr288 [HPRD, KEA, PhosphoSite, SIGNOR, phosphoELM; PMID 8756631]; Tyr303 [HPRD, KEA, PhosphoNetworks; PMID 8756631]; Tyr304 [HPRD, KEA, PhosphoSite, SIGNOR, phosphoELM; PMID 8756631]
FCGR2B: Tyr272 [KEA; PMID 8756631]; Tyr273 [KEA; PMID 8756631]; Tyr291 [KEA, PhosphoNetworks; PMID 8756631]; Tyr292 [HPRD, KEA, PhosphoSite, phosphoELM; PMID 8756631]
FCGR2C: Tyr294 [SIGNOR; PMID 8756631]; Tyr310 [PhosphoSite, SIGNOR; PMID 8756631]
SOCS1: Tyr80 [PhosphoSite, SIGNOR; PMID 31101761]

Enzyme: BLK
Protein name: Tyrosine-protein kinase Blk